MNXR99894: Glycerol-3-phosphatase

Reaction: sn-glycerol 3-phosphate + H2O = glycerol + phosphate
Mass and charge balanced.
EC numbers: 3.1.3.2 (acid phosphatase); 3.1.3.21 (glycerol-1-phosphatase)

The same reaction in each source database:
- BiGG G3PT (Glycerol-3-phosphatase): Glycerol + Phosphate = Glycerol 3-phosphate + H2O H2O
- KEGG R00841 (sn-glycerol-3-phosphate phosphohydrolase): sn-Glycerol 3-phosphate + H2O <=> Glycerol + Orthophosphate
- MetaCyc RXN-14965: sn-glycerol 3-phosphate + H2O => glycerol + phosphate
- Rhea 66372: sn-glycerol 3-phosphate + H2O = glycerol + phosphate
- SABIO-RK 1182: H2O + sn-Glycerol 3-phosphate = Phosphate + Glycerol
- ModelSEED rxn00610 (sn-glycerol-3-phosphate phosphohydrolase; (DL)-glycerol-3-phosphatase 2; Glycerol-3-phosphate phosphohydrolase; R00841; glycerol-3-phosphatase): H2O + Glycerol-3-phosphate = Phosphate + Glycerol
- VMH G3PPHL: Water + Glycerol 3-phosphate => hydrogenphosphate + Glycerol
